RPL26L1: innate immunity interactions
Curated in InnateDB. Organism: Homo sapiens.

ZC3H3 interacts with RPL26L1 (physical association). anti bait coimmunoprecipitation, epithelial cell, embryonic kidney cell line, PMID 26186194
ZC3H8 interacts with RPL26L1 (physical association). anti tag coimmunoprecipitation, epithelial cell, embryonic kidney cell line, PMID 26186194
ZNF187 interacts with RPL26L1 (physical association). anti tag coimmunoprecipitation, epithelial cell, embryonic kidney cell line, PMID 26186194
ZNF22 interacts with RPL26L1 (physical association). anti tag coimmunoprecipitation, epithelial cell, embryonic kidney cell line, PMID 26186194
ZNF317 interacts with RPL26L1 (physical association). anti tag coimmunoprecipitation, epithelial cell, embryonic kidney cell line, PMID 26186194
ZNF501 interacts with RPL26L1 (physical association). anti tag coimmunoprecipitation, epithelial cell, embryonic kidney cell line, PMID 26186194
ZRANB2 interacts with RPL26L1 (physical association). anti tag coimmunoprecipitation, epithelial cell, embryonic kidney cell line, PMID 26186194
ZRSR2 interacts with RPL26L1 (physical association). anti tag coimmunoprecipitation, epithelial cell, embryonic kidney cell line, PMID 26186194